An enzyme class
Reactions measured:
- H2O + D-Alanine + 2,6-Dichloroindophenol <-> Pyruvate + NH3 + Reduced 2,6-dichlorophenolindophenol

EC 1.4.99, With other acceptors (SABIO-RK enzyme)
Class: Oxidoreductases > Acting on the CH-NH(2) group of donors > With other acceptors